Pathway figure: Indole derivatives interfere with Ras activation by inhibiting SOS-mediated nucleotide exchange activity
Paper: Regulation of the Ras-Related Signaling Pathway by Small Molecules Containing an Indole Core Scaffold: A Potential Antitumor Therapy. Fei-Yu Chen, et al. Front Pharmacol. 2020;11:280. PMC7082308, F6
Candidate Homo sapiens genes, from OCR of the figure and alias matching: HRAS, KRAS, NRAS, SOS1, SOS2
